NrdR regulon
Thiobacillus denitrificans, RegPrecise 3

Biological process: Deoxyribonucleotide biosynthesis
Effector: Deoxyribonucleotides
Regulator family: NrdR
Regulator locus tag: Tbd_2166
Regulog: NrdR - Various betaproteobacteria
Regulator type: Transcription factor
Regulation mode: repressor
Size: 2 genes in 1 operons
Method: comparative genomics reconstruction; positions are relative to the first gene's start codon

Regulated operons:
Operon nrdA-nrdB
  Site: CCACAAGATGTTGTGA at -88 (score 4.6)
  nrdA (Tbd_1976): Ribonucleotide reductase of class Ia (aerobic), alpha subunit (EC 1.17.4.1)
  nrdB (Tbd_1975): Ribonucleotide reductase of class Ia (aerobic), beta subunit (EC 1.17.4.1)
